Pathway figure: Acetate assimilation pathways
Paper: Carbon Metabolic Pathways in Phototrophic Bacteria and Their Broader Evolutionary Implications. Kuo-Hsiang Tang, et al. Front Microbiol. 2011;2:165. PMC3149686, F3

Caption: Acetate assimilation pathways. Three acetate assimilation pathways, the (oxidative) glyoxylate cycle (A), the reaction catalyzed by pyruvate synthase (B) and the ethylmalonyl-CoA pathway (C), are shown. All of the acetate assimilation pathways may directly or indirectly synthesize oxaloacetate. The CO2 assimilation steps in the pathway/cycle are shown in bold and colored red. Different ethylmalonyl-CoA pathways have been reported in Methylobacterium extorquens AM1 [(C), left] and Rhodobacter sphaeroides [(C), right].
